Voltage-dependent calcium channel gamma-1 subunit (gene CACNG1, UniProt Q06432, HMDBP07561, locus 17q24); also called Dihydropyridine-sensitive L-type, skeletal muscle calcium channel subunit gamma

Organism: Homo sapiens
Location: Membrane; Multi-pass membrane protein
General function: Involved in voltage-gated calcium channel activity
Specific function: This protein is a subunit of the dihydropyridine (DHP) sensitive calcium channel. Plays a role in excitation-contraction coupling. The skeletal muscle DHP-sensitive Ca(2+) channel may function only as a multiple subunit complex
Domains: PMP22_Claudin (PF00822)

Associated metabolites:
Calcium; Verapamil; Amlodipine; Ibutilide (PMID 15926871, 9257085); Diltiazem (PMID 17139284, 17016423, 19929811, 15320693); Lercanidipine (PMID 17139284, 17016423, 19619074); Nitrendipine (PMID 17016423, 17139284); Fluspirilene (PMID 1696149, 11842444); Ethanol (PMID 12970385)

Gene Ontology:
Component: membrane; membrane part; intrinsic to membrane; integral to membrane; cell part
Function: substrate-specific transmembrane transporter activity; ion transmembrane transporter activity; transmembrane transporter activity; ion channel activity; cation channel activity; calcium channel activity; voltage-gated calcium channel activity; transporter activity
Process: ion transport; cation transport; di-, tri-valent inorganic cation transport; divalent metal ion transport; calcium ion transport; transport; establishment of localization

References:
PMID 14702039, PMID 15489334, PMID 8387489, PMID 8404045